Organism: Homo sapiens
Source: CollecTRI2
Regulator class: other regulator or complex
Content: signed links from curated resources and from text mining of abstracts (ExTRI2); counts in brackets are statements of an increase or a decrease

Activated targets (1):
- GATA4 (GATA binding protein 4): SIGNOR (2 up, 0 down); PMID 32376282

Regulator: HYDIN (HYDIN axonemal central pair apparatus protein)
